6,7-dimethoxy-2-phenylquinoxaline
Homo sapiens, Comparative Toxicogenomics Database, MeSH C407689

Interactions in context:
- 6,7-dimethoxy-2-phenylquinoxaline inhibits the reaction [PDGFB protein results in increased phosphorylation of AKT1 protein] (PMID 25896968)
- 6,7-dimethoxy-2-phenylquinoxaline inhibits the reaction [PDGFB protein results in increased phosphorylation of MAPK1 protein] (PMID 25896968)
- 6,7-dimethoxy-2-phenylquinoxaline inhibits the reaction [PDGFB protein results in increased phosphorylation of MAPK3 protein] (PMID 25896968)
- 6,7-dimethoxy-2-phenylquinoxaline inhibits the reaction [Nicotine results in increased expression of PDGFB mRNA] (PMID 16149045)
- 6,7-dimethoxy-2-phenylquinoxaline inhibits the reaction [Nicotine results in increased secretion of PDGFB protein] (PMID 16149045)
- 6,7-dimethoxy-2-phenylquinoxaline inhibits the reaction [PDGFB protein results in increased phosphorylation of PDGFRB protein] (PMID 25896968)
- 6,7-dimethoxy-2-phenylquinoxaline results in decreased susceptibility to [PDGFB protein binds to PDGFB protein] (PMID 23457620)
- 6,7-dimethoxy-2-phenylquinoxaline inhibits the reaction [Nicotine results in increased expression of PDGFRB protein] (PMID 16149045)

Effects on cell and tissue processes:
- 6,7-dimethoxy-2-phenylquinoxaline inhibits the reaction [PDGFB protein results in increased cell population proliferation], in Lung, Fibroblasts, Cell Line (PMID 25896968)
- 6,7-dimethoxy-2-phenylquinoxaline inhibits the reaction [[PDGFB protein binds to PDGFB protein] which affects positive regulation of epithelial cell migration], in Retina, Epithelial Cells, Cell Line (PMID 23457620)
